Protein complexes predicted from mass spectrometry experiments, hu.MAP 3.0, confidence level 3 of 6 (1 is the highest)
Organism: Homo sapiens

Complex 08400.1: ZNF200, TASOR2, MPHOSPH8
Complex 08401.1: DDX5, KHDRBS1, ILF3, HNRNPUL1
Complex 08402.1: EML6, TUBB2B
Complex 08403.1: VDAC1, VDAC2, CLCN7, CKAP4, MLEC, KTN1, VKORC1, TMEM43, TMEM109, RMND1
Complex 08404.1: ECHS1, RECQL
Complex 08405.1: HYKK, IFRD1, ZNF292, GYPA, EVA1A
Complex 08406.1: SRC, RHPN2, TRMO, TRMT9B
Complex 08407.1: MAPKAPK2, MAPK11, MAPKAPK3, PHF3
Complex 08408.1: MAGEB16, MAGEA4, P43362, UVSSA, SAXO6
Complex 08409.1: ST3GAL1, SLC30A7, PCDH10
Complex 08410.1: UPK3BL2, SPINT2, PRSS8, SLC35F5, ABCA3
Complex 08411.1: SLC1A3, HIGD1A
Complex 08412.1: DYRK1A, C10orf71, FAM53C
Complex 08413.1: XPC, CHD1L, RNF146, PARP2
Complex 08414.1: B4GALT2, ARHGAP4, ARAP3, LENG9, ZNF281
Complex 08415.1: BIRC5, CCDC102A
Complex 08416.1: ATP2B1, L2HGDH
Complex 08417.1: MRPL38, RIOK2, MRPL46
Complex 08418.1: POP7, RPP40, RPP14, POP4, RPP38, RPP30, ENOX2, RMP24, RPP25L, ENOX1, POP5, RPP25, RPP21
Complex 08419.1: TP53I11, ADCY6, SLC22A5, ATP8B2, PIGW, SLC43A2, YIPF3
Complex 08420.1: CPT2, GUF1, AMACR, COQ6
Complex 08421.1: CST4, CST1, PLEKHG6, RNF141
Complex 08422.1: RPA2, RPA1, RPA3, RPA4, HLTF, RPAIN, HMCES, MACROD1
Complex 08423.1: MAPK13, MYLK3
Complex 08424.1: GLCE, PEX19, MGAT2, XXYLT1, HSD17B11, MUL1, MTARC2, FAR2, EXD2
Complex 08425.1: CBL, PEAK1
Complex 08426.1: ZDHHC19, KLK14
Complex 08427.1: FXR1, FMR1
Complex 08428.1: RHOD, KRAS, C1orf198, DAAM1
Complex 08429.1: GGCT, S100A11, TRIM25, BPHL, TREX2
Complex 08430.1: CHEK1, TDP2, P51784, TCEAL1, ZUP1, TCEAL4, SCNM1, SBNO2
Complex 08431.1: MCRIP1, DDX6, LSM12, NUFIP2, ATXN2L, ATXN2, MCRIP2, G3BP2
Complex 08432.1: C1orf226, AHCYL1, NOS1AP, PIP4K2A, AFF3, PIP4K2B, GRM3, MEX3C, MEX3B, PLCD3, PIP4K2C, PNISR, RTF1, LENG8, DENND2D, DIP2C
Complex 08433.1: CBLIF, PLBD2, ST6GALNAC5, IGSF9, ENPP5, FBXO2
Complex 08434.1: PAM16, DNAJC15
Complex 08435.1: OR2A4, PLA2G4B, HPGD, TPRG1
Complex 08436.1: ITGAD, RCE1
Complex 08437.1: CYP2C18, CYP2C19, SLC75A1
Complex 08438.1: TAF4, SUPT3H, TAF5L, SUPT7L, TAF1, TAF6, TAF10, TAF5, TAF13, TAF11, TAF7, TAF12, TAF9, TAF7L, TAF3, TAF2, TAF8, TADA2B, SUPT20H, TAF4B, TADA1, SPATA25, TAF9B
Complex 08439.1: IPO13, MON2, CIAO2B
